# Metoquizine (USAN/INN)
KEGG drug D05012

Properties:
- Formula: C22H27N5O
- Exact mass: 377.2216
- Mol weight: 377.48

Efficacy:
- Anti-ulcerative, Muscarinic acetylcholine receptor antagonist

Pathways of the targets:
- Neuroactive ligand-receptor interaction (hsa04080)
- Cholinergic synapse (hsa04725)
- Gastric acid secretion (hsa04971)

Classification:
- Target-based classification of drugs > G Protein-coupled receptors > Rhodopsin family > Acetylcholine (muscarinic) > CHRM

Cross-references:
- CAS: 7125-67-9
- PubChem: 47206739
- LigandBox: D05012
- NIKKAJI: J8.895A
